Organism: Homo sapiens
Category: Metabolite Pathway / Metabolic

Description
Acetyl-CoA is an important molecule, which is precursor to HMG CoA, which is a vital component in cholesterol and ketone synthesis. Acetyl CoA participates in the biosynthesis of fatty acids and sterols, in the oxidation of fatty acids and in the metabolism of many amino acids. It also acts as a biological acetylating agent. Acetyl-CoA is made in the mitochondria by metabolizing fatty acids, and the oxidation of pyruvate of acetyl-CoA. When the body has an excess of ATP, the energy in acetyl-Coa can be stored in the form of fatty acids. Acetyl-CoA must cross the mitochondrial membrane to the cytosol, where fatty acid synthesis takes place. Acetyl-CoA is combined with oxalacetic acid by the enzyme citrate synthase, creating citric acid. Citric acid is then transported out of the mitochondria, to the cytosol, where the enzyme citrate lyase converts citric acid back into acetyl-CoA and oxalacetic acid. Malate dehydrogenase reduces oxalacetic acid to malate, which then is either transported back into the mitochondria by the malate-alpha ketoglutarate transporter or oxidized to pyruvate by malic enzyme. Pyruvate can then be transported back into the mitochondria and undergo decarboxylation into oxalacetic acid. Malate can also be used to create NADH by the conversion of malate to oxalacetic acid by malate dehydrogenase.

Reactions and transport
1. D-Glucose => Pyruvic acid; in Mitochondrion
2. Transport: Pyruvic acid [Cytosol] => Pyruvic acid [Mitochondrial Matrix]; transporter: Mitochondrial pyruvate carrier 1 (MPC1)
3. Pyruvic acid => Acetyl-CoA; catalyst: Pyruvate dehydrogenase E1 (PDHB, PDHA1); EC 1.2.4.1; in Mitochondrial Matrix
4. Adenosine triphosphate + Hydrogen carbonate + Pyruvic acid => Adenosine diphosphate + Phosphate + Oxalacetic acid; catalyst: Pyruvate carboxylase, mitochondrial (PC); EC 6.4.1.1; in Mitochondrion
5. Acetyl-CoA + Water + Oxalacetic acid => Coenzyme A + Citric acid; in Mitochondrial Matrix
6. Transport: Citric acid [Mitochondrial Matrix] => Citric acid [Cytosol]; transporter: Mitochondrial citrate transport protein
7. Adenosine triphosphate + Coenzyme A + Citric acid => Adenosine diphosphate + Oxalacetic acid + Acetyl-CoA; catalyst: ATP-citrate synthase (ACLY); EC 2.3.3.8; in Cytosol
8. Oxalacetic acid + Hydrogen + NADPH => NAD + L-Malic acid; catalyst: Malate dehydrogenase, cytoplasmic (MDH1); in Cytosol
9. Transport: L-Malic acid [Cytosol] => L-Malic acid [Mitochondrion]; transporter: Mitochondrial 2-oxoglutarate/malate carrier protein (SLC25A11)
10. NAD + L-Malic acid <=> Hydrogen Ion + NADH + Oxalacetic acid; catalyst: Malate dehydrogenase, cytoplasmic (MDH1); in Cytoplasm
11. NADP + L-Malic acid => Pyruvic acid + Hydrogen + Carbon dioxide + NADPH; catalyst: NADP-dependent malic enzyme (ME1); EC 1.1.1.40; in Cytosol

Linked pathways
Fatty Acid Biosynthesis (SMP0000456) via Acetyl-CoA

Proteins
Mitochondrial pyruvate carrier 1 (MPC1, Q9Y5U8); Mitochondrial citrate transport protein (Q6LAP8); Malate dehydrogenase, cytoplasmic (MDH1, P40925); NADP-dependent malic enzyme (ME1, P48163); Pyruvate dehydrogenase E1 component subunit beta, mitochondrial (PDHB, P11177); ATP-citrate synthase (ACLY, P53396); Pyruvate carboxylase, mitochondrial (PC, P11498); Mitochondrial 2-oxoglutarate/malate carrier protein (SLC25A11, Q02978); Pyruvate dehydrogenase E1 component subunit alpha, somatic form, mitochondrial (PDHA1, P08559)

Metabolites
Acetyl-CoA; Adenosine diphosphate; Adenosine triphosphate; Carbon dioxide; Citric acid; Coenzyme A; D-Glucose; Hydrogen; Hydrogen Ion; Hydrogen carbonate; L-Malic acid; NAD; NADH; NADP; NADPH; Oxalacetic acid; Phosphate; Pyruvic acid; Water

References
PMID 13904722, PMID 7622060, PMID 8187880, PMID 14702039, PMID 8786100, PMID 15815621, PMID 1371749, PMID 9116495, PMID 9809442, PMID 12549038, PMID 2227443

Pathway: Transfer of Acetyl Groups into Mitochondria (SMP0000466, PW000154)